MNXR204405: reaction in the MetaNetX namespace

Reaction: (12S)-hydroxy-(5Z,8E,10E)-heptadecatrienoate (MNXM728293) [side 1] = (12S)-hydroxy-(5Z,8E,10E)-heptadecatrienoate (MNXM728293) [side 2]
Mass and charge balanced. Transport between compartments.
Compounds:
- (12S)-hydroxy-(5Z,8E,10E)-heptadecatrienoate (MNXM728293; chebi:90694), C17H27O3, charge -1, SMILES CCCCC[C@H](O)/C=C/C=C/C/C=C\CCCC(=O)[O-]

The same reaction in each source database:
- VMH CE1243UPKt: (12S)-12-hydroxyheptadeca-5,8,10-trienoic acid (12S-HHT) [extracellular] => (12S)-12-hydroxyheptadeca-5,8,10-trienoic acid (12S-HHT) [cytosol]
